Curated chemical-gene interactions, Comparative Toxicogenomics Database
Organism: Oryctolagus cuniculus

Interactions in context:
- [3,4,3',4'-tetrachlorobiphenyl co-treated with the compound co-treated with 3,4,5,3',4',5'-hexachlorobiphenyl] results in increased expression of CYP1A1 mRNA (PMID 15808785)
- [3,4,3',4'-tetrachlorobiphenyl co-treated with the compound co-treated with 3,4,5,3',4',5'-hexachlorobiphenyl] results in increased expression of CYP1B1 mRNA (PMID 15808785)
- [3,4,3',4'-tetrachlorobiphenyl co-treated with the compound co-treated with 3,4,5,3',4',5'-hexachlorobiphenyl] results in decreased expression of HIF1A mRNA (PMID 15808785)
- [3,4,3',4'-tetrachlorobiphenyl co-treated with the compound co-treated with 3,4,5,3',4',5'-hexachlorobiphenyl] results in increased expression of KDR mRNA (PMID 15808785)
- [3,4,3',4'-tetrachlorobiphenyl co-treated with the compound co-treated with 3,4,5,3',4',5'-hexachlorobiphenyl] results in increased expression of PTGS2 mRNA (PMID 15808785)

Compound: 3,4,5,3',4'-pentachlorobiphenyl (MeSH C023035)
